# lipid transport auxiliary protein 1
KEGG ortholog K29084
Symbol: LTAP1

Genes in model organisms
Drosophila melanogaster (fruit fly): CG6665
Rattus norvegicus (rat): Ltap1
